Organism: Bacillus cereus ATCC 14579
Source: RegPrecise 3
Regulator type: Transcription factor
Regulation mode: repressor
Size: 1 genes in 1 operons
Method: comparative genomics reconstruction; positions are relative to the first gene's start codon

Regulated operons:
Operon citB
  Site: ATAAAGAAAACTTAT at -145 (score 4.9)
  citB (BC3616): Aconitate hydratase ( EC 4.2.1.3 )

Regulon: CcpC regulon
Biological process: Citrate metabolism
Effector: Citrate
Regulator family: LysR
Regulator locus tag: BC3982
Regulog: CcpC - Bacillales
